# DENND4B
Organism: Homo sapiens
Identifier: O75064
Protein name: DENN domain-containing protein 4B

Regulation collected from pathway and interaction resources:
AR (Androgen receptor) regulates transcription of DENND4B [HTRIdb; PMID 20610535]

Intercellular roles and location: intracellular, transmembrane